Mevinphos
Mus musculus, Comparative Toxicogenomics Database, MeSH D008799

Mevinphos results in decreased susceptibility to protein:
- Il2 (PMID 8349949)
